# DNA polymerase III subunit epsilon (dnaQ, b0215, UniProt P03007)

Organism: Escherichia coli K-12 MG1655
EC: 2.7.7.7
Location: Cytoplasmic
General function: Involved in DNA binding
Specific function: DNA polymerase III is a complex, multichain enzyme responsible for most of the replicative synthesis in bacteria. The epsilon subunit contain the editing function and is a proofreading 3'-5' exonuclease

## Reactions
dATP + DNA <=> Pyrophosphate + DNA
dGTP + DNA <=> Pyrophosphate + DNA
dCTP + DNA <=> Pyrophosphate + DNA
Deoxynucleoside triphosphate + DNA <=> Pyrophosphate
dATP + DNA <=> Pyrophosphate

## Metabolites
dATP; dCTP; dGTP; Pyrophosphate; Thymidine 5'-triphosphate

## Gene Ontology
Component: cell part; intracellular
Function: binding; catalytic activity; DNA binding; DNA polymerase activity; DNA-directed DNA polymerase activity; exonuclease activity; hydrolase activity; hydrolase activity, acting on ester bonds; nuclease activity; nucleic acid binding; nucleotidyltransferase activity; transferase activity; transferase activity, transferring phosphorus-containing groups
Process: cellular macromolecule metabolic process; DNA metabolic process; DNA replication; macromolecule metabolic process; metabolic process

## References
PMID 9278503, PMID 3023634, PMID 11937058, PMID 16738553, PMID 6316347, PMID 1575709, PMID 3540531